Pathway figure: Experimental design
Paper: ECM1 modified HF-MSCs targeting HSC attenuate liver cirrhosis by inhibiting the TGF-β/Smad signaling pathway. Qi Liu, et al. Cell Death Discov. 2022;8:51. PMC8827057, F1
Candidate Homo sapiens genes, from OCR of the figure and alias matching: ECM1, SMAD2, AFP, ALB

Caption: The DEGs related to LC were analyzed using bioinformatic tools. ECM1 was selected from the DEGs and was then used to modify HF-MSCs. The cells were injected into mice with CCl4-induced LC through the tail vein. Four weeks after cell transplantation, serum and liver tissue were collected for HE and Masson staining and Western blotting and immunofluorescence detection.
